# 2-epi-valiolone-7-phosphate 1-reductase
KEGG ortholog K20424
Symbol: acbL
EC: 1.1.1.-

Reactions catalysed:
* 5-epi-Valiolone 7-phosphate + NADH + H+ <=> 5-epi-Valiolol 7-phosphate + NAD+ (R11243)

Pathways:
* Acarbose and validamycin biosynthesis (map00525)
* Metabolic pathways (map01100)
* Biosynthesis of secondary metabolites (map01110)

Modules:
* Acarbose biosynthesis, sedoheptulopyranose-7P => acarbose (M00814)

Cross-references:
* COG: COG1063

References:
* Wehmeier UF and Piepersberg W. Biotechnology and molecular biology of the alpha-glucosidase inhibitor acarbose. Appl Microbiol Biotechnol 63:613-25 (2004) doi:10.1007/s00253-003-1477-2
